Reaction: L-asparagine (MNXM1107821) [side 1] + Na(+) (MNXM27) [side 2] + L-cysteine (MNXM738068) [side 2] = L-asparagine (MNXM1107821) [side 2] + Na(+) (MNXM27) [side 1] + L-cysteine (MNXM738068) [side 1]
Mass and charge balanced. Transport between compartments.
Compounds:
- L-asparagine (MNXM1107821; chebi:58048), C4H8N2O3, charge 0, SMILES NC(=O)C[C@H]([NH3+])C(=O)[O-]
- Na(+) (MNXM27; chebi:29101), Na, charge 1, SMILES [Na+]
- L-cysteine (MNXM738068; chebi:35235), C3H7NO2S, charge 0, SMILES [NH3+][C@@H](CS)C(=O)[O-]

The same reaction in each source database:
- BiGG: L-Cysteine [cytosol] + Sodium [cytosol] + L-Asparagine [extracellular] = L-Asparagine [cytosol] + L-Cysteine [extracellular] + Sodium [extracellular]
- VMH: Sodium [extracellular] + L-asparagine [cytosol] + L-cysteine [extracellular] => Sodium [cytosol] + L-asparagine [extracellular] + L-cysteine [cytosol]

Names: L-cysteine/L-asparagine Na-dependent exchange (Cys-L in)

Source identifiers: BiGG CYSASNNaEx, VMH CYSASNNaEx
MetaNetX MNXR96989
